Regulator: WWP1 (WW domain containing E3 ubiquitin protein ligase 1)
Species: Homo sapiens
Database: CollecTRI2
Regulator class: candidate transcription cofactor
Content: signed links from curated resources and from text mining of abstracts (ExTRI2); counts in brackets are statements of an increase or a decrease

Activated targets (10):
- MMP2 (matrix metallopeptidase 2): ExTRI2; PMID 29888632, 26339351
- BCL2 (BCL2 apoptosis regulator): ExTRI2; PMID 29888632, 26339351
- DVL2 (dishevelled segment polarity protein 2): ExTRI2; PMID 31340145, 34139860
- CS (citrate synthase): ExTRI2; PMID 31965758
- SLTM (SAFB like transcription modulator): ExTRI2; PMID 22629406
- NLRP3 (NLR family pyrin domain containing 3): ExTRI2; PMID 35508474
- EREG (epiregulin): ExTRI2; PMID 19267401
- CCND1 (cyclin D1): ExTRI2; PMID 29888632
- ACTB (actin beta): ExTRI2; PMID 26386426
- STAT3 (signal transducer and activator of transcription 3): ExTRI2; PMID 29888632

Repressed targets (38):
- KLF2 (KLF transcription factor 2): ExTRI2 (0 up, 3 down); PMID 15003522, 11375995, 22051607
- TP53 (tumor protein p53): ExTRI2 (1 up, 2 down); PMID 24792179, 16924229
- CDKN1B (cyclin dependent kinase inhibitor 1B): ExTRI2 (0 up, 2 down); PMID 21795702, 29209041
- KLF15 (KLF transcription factor 15): ExTRI2; PMID 30830866
- IGHG3 (immunoglobulin heavy constant gamma 3 (G3m marker)): ExTRI2; PMID 20157612
- PTPN14 (protein tyrosine phosphatase non-receptor type 14): ExTRI2; PMID 25814387
- SMAD4 (SMAD family member 4): ExTRI2; PMID 17016436, 22051607
- PRKAA2 (protein kinase AMP-activated catalytic subunit alpha 2): ExTRI2 (0 up, 3 down); PMID 23293026
- NFKBIA (NFKB inhibitor alpha): ExTRI2; PMID 23799152
- RUNX2 (RUNX family transcription factor 2): ExTRI2 (0 up, 2 down); PMID 18083927, 23553732, 22051607, 29518962
- ERBB2 (erb-b2 receptor tyrosine kinase 2): ExTRI2 (1 up, 3 down); PMID 18724389
- EGFR (epidermal growth factor receptor): ExTRI2 (1 up, 3 down); PMID 18724389, 32694521
- TGFB1 (transforming growth factor beta 1): ExTRI2; PMID 20157612
- CD79A (CD79a molecule): ExTRI2 (0 up, 3 down); PMID 20157612
- KLF5 (KLF transcription factor 5): ExTRI2 (0 up, 4 down); PMID 16223724, 22045023, 26079537, 34035464, 17320083, 22051607
- DCTN6 (dynactin subunit 6): ExTRI2; PMID 21795702
- VEPH1 (ventricular zone expressed PH domain containing 1): ExTRI2 (1 up, 1 down); PMID 37997542
- SNHG12 (small nucleolar RNA host gene 12): ExTRI2; PMID 31348766
- BRCA1 (BRCA1 DNA repair associated): ExTRI2; PMID 19561640
- PTEN (phosphatase and tensin homolog): ExTRI2 (0 up, 2 down); PMID 34388030, 33470109, 31097636
- GJA1 (gap junction protein alpha 1): ExTRI2 (0 up, 2 down); PMID 26386426
- NDFIP1 (Nedd4 family interacting protein 1): ExTRI2; PMID 35264565
- SMAD2 (SMAD family member 2): ExTRI2; PMID 17016436, 22051607
- IL6 (interleukin 6): ExTRI2 (0 up, 3 down); PMID 23799152
- GLA (galactosidase alpha): ExTRI2 (0 up, 2 down); PMID 20157612
- ERBB4 (erb-b2 receptor tyrosine kinase 4): ExTRI2, TRRUST (0 up, 8 down); PMID 19561640, 19047365, 22051607
- TNF (tumor necrosis factor): ExTRI2 (0 up, 3 down); PMID 23799152
- JUNB (JunB proto-oncogene, AP-1 transcription factor subunit): ExTRI2; PMID 23553732, 22051607
- CXCR4 (C-X-C motif chemokine receptor 4): ExTRI2; PMID 23553732
- ISL1 (ISL LIM homeobox 1): ExTRI2; PMID 36112854
- TGFBR1 (transforming growth factor beta receptor 1): ExTRI2, TRRUST (0 up, 2 down); PMID 15221015, 26152726
- HTT (huntingtin): ExTRI2 (1 up, 1 down); PMID 27107943
- LATS1 (large tumor suppressor kinase 1): ExTRI2 (0 up, 3 down); PMID 23573293
- VEGFA (vascular endothelial growth factor A): ExTRI2; PMID 36043683
- AKT1 (AKT serine/threonine kinase 1): ExTRI2 (2 up, 1 down); PMID 34388030, 37032433
- TBR1 (T-box brain transcription factor 1): ExTRI2; PMID 17016436, 22051607
- CASP3 (caspase 3): ExTRI2; PMID 24792179
- SULT1A1 (sulfotransferase family 1A member 1): ExTRI2; PMID 20157612

Targets with no sign in the literature, given a negative sign by the database's default rules (15):
- AMOTL2 (angiomotin like 2): ExTRI2; PMID 34404733
- BAX (BCL2 associated X, apoptosis regulator): ExTRI2; PMID 26339351
- CACNA1H (calcium voltage-gated channel subunit alpha1 H): ExTRI2; PMID 25189210
- CDH1 (cadherin 1): ExTRI2; PMID 26339351
- CTNNB1 (catenin beta 1): ExTRI2; PMID 26339351
- EPS15 (epidermal growth factor receptor pathway substrate 15): ExTRI2; PMID 22051607
- MET (MET proto-oncogene, receptor tyrosine kinase): ExTRI2; PMID 22629406
- MMP9 (matrix metallopeptidase 9): ExTRI2; PMID 26339351
- RNF11 (ring finger protein 11): ExTRI2; PMID 22051607
- SMAD7 (SMAD family member 7): ExTRI2; PMID 15359284
- SPART (spartin): TRRUST; PMID 19307600
- SYT1 (synaptotagmin 1): ExTRI2; PMID 36593958
- TGIF1 (TGFB induced factor homeobox 1): ExTRI2; PMID 15359284
- TP63 (tumor protein p63): ExTRI2; PMID 22051607
- TP73 (tumor protein p73): ExTRI2; PMID 25071155
